Riboflavin biosynthesis in Rhizobium meliloti (strain 1021) (Ensifer meliloti) (Sinorhizobium meliloti)

Class: Cofactor biosynthesis

Sub-pathway: riboflavin from 2-hydroxy-3-oxobutyl phosphate and 5-amino-6-(D-ribitylamino)uracil
Step 1 of 2: 6,7-dimethyl-8-ribityllumazine synthase 1, gene ribH1 (R01215), UniProt Q92QU0, EC 2.5.1.78
  (2S)-2-hydroxy-3-oxobutyl phosphate + 5-amino-6-(D-ribitylamino)uracil = 6,7-dimethyl-8-(1-D-ribityl)lumazine + phosphate + 2 H2O + H(+) [RHEA:26152]
  Evidence for the pathway: by sequence model
Step 1 of 2: 6,7-dimethyl-8-ribityllumazine synthase 2, gene ribH2 (R02221), UniProt Q92NI1, EC 2.5.1.78
  (2S)-2-hydroxy-3-oxobutyl phosphate + 5-amino-6-(D-ribitylamino)uracil = 6,7-dimethyl-8-(1-D-ribityl)lumazine + phosphate + 2 H2O + H(+) [RHEA:26152]
  Evidence for the pathway: by sequence model
